Curated lipid reactions of one Bacillus subtilis subsp. subtilis str. 168 enzyme (SwissLipids):

- 1 di-trans,octa-cis-undecaprenol + 1 ATP => 1 ADP + 1 H+ + 1 di-trans,octa-cis-undecaprenyl phosphate [RHEA:28123]

The entry described above is dgkA (Undecaprenol kinase, P19638), Bacillus subtilis subsp. subtilis str. 168.